Transcription factor: NFRKB (nuclear factor related to kappaB binding protein)
Species: Homo sapiens
Database: TRRUST v2
Content: regulatory links found by sentence-based text mining and checked by hand

Activated targets (1):
- JUN (Jun proto-oncogene, AP-1 transcription factor subunit): PMID 22291976
